A human gene variant entry

Variations:
mutations; OmimVar: 601556

Networks:
Spinocerebellar ataxia (nt06462)

Diseases:
Spinocerebellar ataxia (SCA) (H00063)

The variant described above: ATXN1 mutation
KEGG variant 6310v1, Homo sapiens
Type: 
Gene: ATXN1  ataxin 1

References:
Zuhlke C et al. Spinocerebellar ataxia type 1 (SCA1): phenotype-genotype correlation studies in intermediate alleles. Eur J Hum Genet 10:204-9 (2002) doi:10.1038/sj.ejhg.5200788
Banfi S et al. Identification and characterization of the gene causing type 1 spinocerebellar ataxia. Nat Genet 7:513-20 (1994) PMID:7951322
Orr HT et al. Expansion of an unstable trinucleotide CAG repeat in spinocerebellar ataxia type 1. Nat Genet 4:221-6 (1993) PMID:8358429
